MNXR185753: reaction in the MetaNetX namespace

Reaction: 5C-aglycone = 2-methyl-3-[(2E)-5-carboxy-3-methylpent-2-enyl]-1,4-naphthoquinone
Not balanced or not checked.
Compounds:
- 5C-aglycone (MNXM38405; chebi:89486), C16H16O4, charge 0, SMILES CC1=C(CCC(C)C(=O)O)C(=O)C2=CC=CC=C2C1=O
- 2-methyl-3-[(2E)-5-carboxy-3-methylpent-2-enyl]-1,4-naphthoquinone (MNXM735310; chebi:89489), C18H18O4, charge 0, SMILES CC1=C(C/C=C(\C)CCC(=O)O)C(=O)C2=CC=CC=C2C1=O

The same reaction in each source database:
- MetaCyc RXN-19681: D-glucuronosyl-(4E)-4-methyl-6-(3-methyl-1,4-dioxonaphthalen-2-yl)hex-4-enoate => 2-methyl-4-(3-methyl-1,4-dioxonaphthalen-2-yl)butanoate
- ModelSEED rxn44485: D-glucuronosyl-(4E)-4-methyl-6-(3-methyl-1,4-dioxonaphthalen-2-yl)hex-4-enoate = 2-methyl-4-(3-methyl-1,4-dioxonaphthalen-2-yl)butanoate
